A biochemical reaction

Equation
2'-Hydroxybiphenyl-2-sulfinate + H2O <=> 2-Hydroxybiphenyl + Sulfite

Compounds
  H2O (C00001, H2O)
  Sulfite (C00094, H2SO3)
  2-Hydroxybiphenyl (C02499, C12H10O)
  2'-Hydroxybiphenyl-2-sulfinate (C06742, C12H10O3S)

Substrate-product pairs
  2-Hydroxybiphenyl / 2'-Hydroxybiphenyl-2-sulfinate (RC01913)

This reaction is 2'-hydroxybiphenyl-2-sulfinate sulfohydrolase.
KEGG reaction R07311

Enzymes
  2'-hydroxybiphenyl-2-sulfinate desulfinase (EC 3.13.1.3)

Cross-references
  RHEA: 12948
